Regulator: PRNP (prion protein (Kanno blood group))
Species: Homo sapiens
Database: CollecTRI2
Regulator class: candidate transcription cofactor
Content: signed links from curated resources and from text mining of abstracts (ExTRI2); counts in brackets are statements of an increase or a decrease

Activated targets (112):
- ABCB1 (ATP binding cassette subfamily B member 1): ExTRI2 (4 up, 0 down); PMID 15386405, 19143835, 25692227
- ADAM8 (ADAM metallopeptidase domain 8): ExTRI2; PMID 23052041, 22447932
- ADGRG6 (adhesion G protein-coupled receptor G6): ExTRI2 (3 up, 0 down); PMID 33180885, 33481951, 27501152
- AKT1 (AKT serine/threonine kinase 1): ExTRI2 (9 up, 0 down); PMID 19143835, 31870551, 16574930, 17409275, 29644924, 29069734, 18431006
- ALDH1A1 (aldehyde dehydrogenase 1 family member A1): ExTRI2; PMID 30091203
- ANXA5 (annexin A5): ExTRI2; PMID 20547212
- APEX1 (apurinic/apyrimidinic endodeoxyribonuclease 1): ExTRI2; PMID 25539913
- BCL2 (BCL2 apoptosis regulator): ExTRI2 (5 up, 3 down); PMID 18006836, 16582585, 15386405, 19521145, 23133614, 8871955, 14550262, 21478678 and 3 more
- BDNF (brain derived neurotrophic factor): ExTRI2; PMID 20219645
- BIRC2 (baculoviral IAP repeat containing 2): ExTRI2; PMID 25983001
- CASP3 (caspase 3): ExTRI2 (4 up, 1 down); PMID 15557253, 16574930, 15748158, 12437592
- CCL19 (C-C motif chemokine ligand 19): ExTRI2; PMID 27021907
- CCL2 (C-C motif chemokine ligand 2): ExTRI2; PMID 20724601
- CCND1 (cyclin D1): ExTRI2 (5 up, 0 down); PMID 17409275, 28822989, 19210573
- CCND3 (cyclin D3): ExTRI2 (2 up, 0 down); PMID 19210573
- CD274 (CD274 molecule): ExTRI2; PMID 33671884
- CD4 (CD4 molecule): ExTRI2; PMID 26299705
- CD44 (CD44 molecule (IN blood group)): ExTRI2 (2 up, 1 down); PMID 10880376, 31388092, 31551718
- CD9 (CD9 molecule): ExTRI2; PMID 11005258
- CDH1 (cadherin 1): ExTRI2; PMID 22446194
- CDK2 (cyclin dependent kinase 2): ExTRI2; PMID 28822989
- CDK4 (cyclin dependent kinase 4): ExTRI2; PMID 28822989
- CFL1 (cofilin 1): ExTRI2; PMID 26159734, 24760020
- CHI3L1 (chitinase 3 like 1): ExTRI2; PMID 29126445
- CHRNA7 (cholinergic receptor nicotinic alpha 7 subunit): ExTRI2 (2 up, 0 down); PMID 26295309, 29265373
- CLDN4 (claudin 4): ExTRI2; PMID 22446194
- CLU (clusterin): ExTRI2 (8 up, 0 down); PMID 11907798, 8963451, 8871955, 16767691
- CSF1 (colony stimulating factor 1): ExTRI2; PMID 35970974
- CSF1R (colony stimulating factor 1 receptor): ExTRI2; PMID 35970974
- DCN (decorin): ExTRI2; PMID 19514846
- DKK1 (dickkopf Wnt signaling pathway inhibitor 1): ExTRI2; PMID 35962130, 26526056
- DSP (desmoplakin): ExTRI2; PMID 22446194
- EGFR (epidermal growth factor receptor): ExTRI2; PMID 27641601, 23638794, 37802314
- EGR1 (early growth response 1): ExTRI2; PMID 18718863
- EIF2AK2 (eukaryotic translation initiation factor 2 alpha kinase 2): ExTRI2; PMID 18023289
- EPO (erythropoietin): ExTRI2 (2 up, 0 down); PMID 17964827
- FYN (FYN proto-oncogene, Src family tyrosine kinase): ExTRI2 (6 up, 0 down); PMID 23175838, 22820466, 24012003, 23283514, 10988071, 23856335, 16248888, 15851519 and 1 more
- GAPDHS (glyceraldehyde-3-phosphate dehydrogenase, spermatogenic): ExTRI2; PMID 32101762
- GFAP (glial fibrillary acidic protein): ExTRI2 (3 up, 1 down); PMID 27229535, 19243016, 28420443, 31649496, 23238082
- GGH (gamma-glutamyl hydrolase): ExTRI2 (2 up, 0 down); PMID 21227980
- GJA1 (gap junction protein alpha 1): ExTRI2; PMID 32070020
- GNRH1 (gonadotropin releasing hormone 1): ExTRI2; PMID 21703272
- GPBAR1 (G protein-coupled bile acid receptor 1): ExTRI2; PMID 29149024
- GPR34 (G protein-coupled receptor 34): ExTRI2 (2 up, 0 down); PMID 33481951, 27501152
- GRIA2 (glutamate ionotropic receptor AMPA type subunit 2): ExTRI2; PMID 20219645
- GRIN1 (glutamate ionotropic receptor NMDA type subunit 1): ExTRI2 (2 up, 1 down); PMID 22536327, 25490055, 34281567, 28945221, 26881137
- GRIN2B (glutamate ionotropic receptor NMDA type subunit 2B): ExTRI2; PMID 29748616
- GRM1 (glutamate metabotropic receptor 1): ExTRI2; PMID 31950499, 23651058
- GUSB (glucuronidase beta): ExTRI2; PMID 1983177
- HSP90AA1 (heat shock protein 90 alpha family class A member 1): ExTRI2; PMID 33896033
- HSPA1A (heat shock protein family A (Hsp70) member 1A): ExTRI2; PMID 9582258
- HSPA1B (heat shock protein family A (Hsp70) member 1B): ExTRI2; PMID 25167838
- HSPA4 (heat shock protein family A (Hsp70) member 4): ExTRI2; PMID 33896033
- HSPA8 (heat shock protein family A (Hsp70) member 8): ExTRI2 (3 up, 0 down); PMID 9582258, 27344333
- HSPB1 (heat shock protein family B (small) member 1): ExTRI2 (2 up, 0 down); PMID 9582258
- HSPD1 (heat shock protein family D (Hsp60) member 1): ExTRI2 (2 up, 0 down); PMID 9582258
- HSPH1 (heat shock protein family H (Hsp110) member 1): ExTRI2; PMID 9582258
- IAPP (islet amyloid polypeptide): ExTRI2; PMID 29989407
- IL1B (interleukin 1 beta): ExTRI2 (3 up, 1 down); PMID 25058617, 22648512, 24009542
- IL2 (interleukin 2): ExTRI2; PMID 15585317, 12878182
- IL6 (interleukin 6): ExTRI2 (7 up, 0 down); PMID 20724601, 30054538, 22648512, 11792368, 24009542, 15837583, 29399107
- ISYNA1 (inositol-3-phosphate synthase 1): ExTRI2 (4 up, 0 down); PMID 22648512, 22292032
- JAK2 (Janus kinase 2): ExTRI2; PMID 27711081
- KNTC1 (kinetochore associated 1): ExTRI2 (2 up, 0 down); PMID 38001943
- LAMP1 (lysosome associated membrane protein 1): ExTRI2; PMID 36441478
- LDHA (lactate dehydrogenase A): ExTRI2; PMID 28066187
- LGALS3 (galectin 3): ExTRI2 (2 up, 0 down); PMID 37769016
- MAPK10 (mitogen-activated protein kinase 10): ExTRI2; PMID 21757544
- MARVELD2 (MARVEL domain containing 2): ExTRI2 (2 up, 0 down); PMID 32101762, 22446194
- MBP (myelin basic protein): ExTRI2; PMID 18815152
- MMP11 (matrix metallopeptidase 11): ExTRI2 (2 up, 0 down); PMID 16877520
- MMP2 (matrix metallopeptidase 2): ExTRI2; PMID 29527422
- MMP9 (matrix metallopeptidase 9): ExTRI2 (4 up, 1 down); PMID 26778001, 23589131, 18718863, 29527422
- MTOR (mechanistic target of rapamycin kinase): ExTRI2; PMID 20615969
- NANOG (Nanog homeobox): ExTRI2 (3 up, 0 down); PMID 23740082, 21483752, 30091203, 27229535
- NLRP3 (NLR family pyrin domain containing 3): ExTRI2; PMID 22648512
- NOS2 (nitric oxide synthase 2): ExTRI2 (4 up, 0 down); PMID 17785853, 30054538
- NOTCH1 (notch receptor 1): ExTRI2 (3 up, 0 down); PMID 27639164
- NUP62 (nucleoporin 62): ExTRI2; PMID 21478678
- OCLN (occludin): ExTRI2; PMID 22446194
- PDK1 (pyruvate dehydrogenase kinase 1): ExTRI2 (2 up, 0 down); PMID 24013743, 31371707
- PINK1 (PTEN induced kinase 1): ExTRI2; PMID 29970517
- PLA2G1B (phospholipase A2 group IB): ExTRI2 (3 up, 0 down); PMID 22895089, 18448139, 26043272
- PLA2G4A (phospholipase A2 group IVA): ExTRI2 (7 up, 0 down); PMID 26043272, 21738009, 27195066, 29272738, 21900234
- PLAT (plasminogen activator, tissue type): ExTRI2 (2 up, 0 down); PMID 12719777
- PLG (plasminogen): ExTRI2 (14 up, 0 down); PMID 12033920, 15140132, 35038117, 12719777, 12023849, 31602645, 14983221
- PPP1R1B (protein phosphatase 1 regulatory inhibitor subunit 1B): ExTRI2; PMID 24766164
- PTGS2 (prostaglandin-endoperoxide synthase 2): ExTRI2; PMID 17524497
- PTPRU (protein tyrosine phosphatase receptor type U): ExTRI2; PMID 12758067
- PYCARD (PYD and CARD domain containing): ExTRI2 (2 up, 0 down); PMID 22648512
- S100A1 (S100 calcium binding protein A1): ExTRI2; PMID 17612632
- S100A6 (S100 calcium binding protein A6): ExTRI2; PMID 17612632
- S100B (S100 calcium binding protein B): ExTRI2; PMID 17612632
- S100P (S100 calcium binding protein P): ExTRI2; PMID 17612632
- SATB1 (SATB homeobox 1): ExTRI2; PMID 22972305
- SCRG1 (stimulator of chondrogenesis 1): ExTRI2; PMID 9660755
- SLC11A2 (solute carrier family 11 member 2): ExTRI2; PMID 28851903, 25862412
- SLC16A1 (solute carrier family 16 member 1): ExTRI2; PMID 26024859, 17989297
- SLC16A3 (solute carrier family 16 member 3): ExTRI2; PMID 33557247
- SLC2A1 (solute carrier family 2 member 1): ExTRI2; PMID 21265952
- SNCA (synuclein alpha): ExTRI2 (3 up, 0 down); PMID 37910610, 28229331, 28759332
- SNORD3A (small nucleolar RNA, C/D box 3A): ExTRI2; PMID 23349890
- SOD1 (superoxide dismutase 1): ExTRI2 (9 up, 3 down); PMID 15596141, 15670743, 12914801, 18204788, 30222366, 20060694, 9225743, 29723291 and 4 more
- SOD2 (superoxide dismutase 2): ExTRI2; PMID 29574582, 22367629, 14515989
- SOX2 (SRY-box transcription factor 2): ExTRI2; PMID 27229535, 30091203
- SRC (SRC proto-oncogene, non-receptor tyrosine kinase): ExTRI2; PMID 27406443
- STAT3 (signal transducer and activator of transcription 3): ExTRI2; PMID 27711081
- STIP1 (stress induced phosphoprotein 1): ExTRI2 (2 up, 0 down); PMID 19760599, 31588228, 16339028, 28412969
- SUMO1 (small ubiquitin like modifier 1): ExTRI2; PMID 37092685
- TNF (tumor necrosis factor): ExTRI2 (2 up, 1 down); PMID 30054538, 15837583, 23820446
- TREM2 (triggering receptor expressed on myeloid cells 2): ExTRI2; PMID 37769016
- TTR (transthyretin): ExTRI2; PMID 26740554

Repressed targets (69):
- PPARG (peroxisome proliferator activated receptor gamma): ExTRI2 (1 up, 1 down); PMID 28739602, 30513342
- NOD2 (nucleotide binding oligomerization domain containing 2): ExTRI2; PMID 34810220
- NGF (nerve growth factor): ExTRI2; PMID 31891740
- TLR7 (toll like receptor 7): ExTRI2; PMID 34810220
- SENP1 (SUMO specific peptidase 1): ExTRI2; PMID 37092685
- PIGF (phosphatidylinositol glycan anchor biosynthesis class F): ExTRI2; PMID 26683373
- MAPK14 (mitogen-activated protein kinase 14): ExTRI2; PMID 28822989
- HMOX1 (heme oxygenase 1): ExTRI2 (3 up, 1 down); PMID 9003061, 11312611
- VEGFA (vascular endothelial growth factor A): ExTRI2; PMID 16036803
- P4HB (prolyl 4-hydroxylase subunit beta): ExTRI2; PMID 22685557
- GSR (glutathione-disulfide reductase): ExTRI2 (2 up, 1 down); PMID 10550328
- PRKAA2 (protein kinase AMP-activated catalytic subunit alpha 2): ExTRI2; PMID 31866508
- HTRA2 (HtrA serine peptidase 2): ExTRI2; PMID 37082595
- TLR2 (toll like receptor 2): ExTRI2; PMID 34810220
- BACE1 (beta-secretase 1): ExTRI2 (0 up, 4 down); PMID 35962130, 19887909, 35806088, 22796214, 23386614
- RAB9A (RAB9A, member RAS oncogene family): ExTRI2; PMID 26768426
- NOD1 (nucleotide binding oligomerization domain containing 1): ExTRI2; PMID 34810220
- VIM (vimentin): ExTRI2 (0 up, 2 down); PMID 31511544, 19243016
- GSK3B (glycogen synthase kinase 3 beta): ExTRI2 (0 up, 2 down); PMID 24810941, 34065232
- GRIN2A (glutamate ionotropic receptor NMDA type subunit 2A): ExTRI2 (1 up, 1 down); PMID 29748616, 16730679
- PRND (prion like protein doppel): ExTRI2 (0 up, 15 down); PMID 19459319, 10525406, 11574147, 10871915, 11716303, 17034959, 10842180, 15007176 and 15 more
- TLR4 (toll like receptor 4): ExTRI2; PMID 34810220
- CXCR4 (C-X-C motif chemokine receptor 4): ExTRI2; PMID 31388092
- NES (nestin): ExTRI2 (1 up, 1 down); PMID 27641601, 20926176, 19243016
- TP53 (tumor protein p53): ExTRI2 (2 up, 4 down); PMID 14570892, 15748158, 28822989, 12529324, 20547212, 37245583, 33547547, 15093684 and 1 more
- MAP1LC3A (microtubule associated protein 1 light chain 3 alpha): ExTRI2 (0 up, 2 down); PMID 21478678, 25698927
- CAV1 (caveolin 1): ExTRI2 (1 up, 1 down); PMID 23283514, 27629560
- SORT1 (sortilin 1): ExTRI2; PMID 28665987
- FOS (Fos proto-oncogene, AP-1 transcription factor subunit): ExTRI2 (1 up, 1 down); PMID 31150554, 18718863
- SLC2A2 (solute carrier family 2 member 2): ExTRI2 (0 up, 2 down); PMID 29700330
- TIMP1 (TIMP metallopeptidase inhibitor 1): ExTRI2; PMID 23589131, 18718863
- MAPT (microtubule associated protein tau): ExTRI2 (4 up, 5 down); PMID 23805846, 24028865, 32683652, 23175838, 37968719, 34065232, 29246602, 18038270
- TLR9 (toll like receptor 9): ExTRI2; PMID 34810220
- SIRT3 (sirtuin 3): ExTRI2; PMID 37092685
- GAPDH (glyceraldehyde-3-phosphate dehydrogenase): ExTRI2 (0 up, 2 down); PMID 27908246
- PFN1 (profilin 1): ExTRI2 (0 up, 2 down); PMID 28102851
- CEBPA (CCAAT enhancer binding protein alpha): ExTRI2; PMID 30513342
- RHOA (ras homolog family member A): ExTRI2 (1 up, 2 down); PMID 26159734, 28300846
- COX4I1 (cytochrome c oxidase subunit 4I1): ExTRI2; PMID 11782965
- BAX (BCL2 associated X, apoptosis regulator): ExTRI2 (0 up, 6 down); PMID 15386405, 16738485, 17494694, 18006836, 15093684, 12676532, 16582585, 15846375
- INS (insulin): ExTRI2 (0 up, 2 down); PMID 29700330
- GRIN2D (glutamate ionotropic receptor NMDA type subunit 2D): ExTRI2 (0 up, 3 down); PMID 19098438, 18504311, 18443219
- IL12B (interleukin 12B): ExTRI2; PMID 23820446
- FN1 (fibronectin 1): ExTRI2; PMID 31511544
- CYCS (cytochrome c, somatic): ExTRI2; PMID 15093684
- HTR2A (5-hydroxytryptamine receptor 2A): ExTRI2; PMID 15590675
- NEFL (neurofilament light chain): ExTRI2 (1 up, 1 down); PMID 33674752, 29391125, 35110380
- CAMP (cathelicidin antimicrobial peptide): ExTRI2; PMID 12093733
- APP (amyloid beta precursor protein): ExTRI2 (5 up, 12 down); PMID 23577068, 35962130, 17573534, 19887909, 30240140, 25497018, 23303130, 35840975 and 14 more
- CACYBP (calcyclin binding protein): ExTRI2; PMID 17612632
- HTR1B (5-hydroxytryptamine receptor 1B): ExTRI2; PMID 15590675
- HSPA5 (heat shock protein family A (Hsp70) member 5): ExTRI2 (1 up, 1 down); PMID 26740554, 22685557
- EIF4EBP1 (eukaryotic translation initiation factor 4E binding protein 1): ExTRI2; PMID 21478678
- PGAP1 (post-GPI attachment to proteins inositol deacylase 1): ExTRI2; PMID 26683373
- RAB7A (RAB7A, member RAS oncogene family): ExTRI2 (2 up, 2 down); PMID 25058617, 26768426, 21604690
- HIF1A (hypoxia inducible factor 1 subunit alpha): ExTRI2 (1 up, 1 down); PMID 33896033, 22036844
- SPRN (shadow of prion protein): ExTRI2 (1 up, 3 down); PMID 26721882, 19513788, 22929230, 22114562, 17703189
- MAPK8 (mitogen-activated protein kinase 8): ExTRI2; PMID 28822989
- POU5F1 (POU class 5 homeobox 1): ExTRI2 (1 up, 1 down); PMID 30091203, 34230141
- TH (tyrosine hydroxylase): ExTRI2 (0 up, 5 down); PMID 26975317, 27173342, 26152722
- NOS1 (nitric oxide synthase 1): ExTRI2 (1 up, 1 down); PMID 10037495, 11032878
- ARF1 (ARF GTPase 1): ExTRI2; PMID 25896910
- BCL2L1 (BCL2 like 1): ExTRI2; PMID 14550262
- PDK4 (pyruvate dehydrogenase kinase 4): ExTRI2; PMID 34610054
- SQSTM1 (sequestosome 1): ExTRI2; PMID 25698927
- TARDBP (TAR DNA binding protein): ExTRI2; PMID 37669322
- TGFB1 (transforming growth factor beta 1): ExTRI2 (1 up, 1 down); PMID 33671884, 32138593
- SLC1A6 (solute carrier family 1 member 6): ExTRI2 (0 up, 3 down); PMID 14625012
- BECN1 (beclin 1): ExTRI2; PMID 21478678

Targets with no sign in the literature, given a positive sign by the database's default rules (56):
- ABCA1 (ATP binding cassette subfamily A member 1): ExTRI2; PMID 18474570
- HTR5A (5-hydroxytryptamine receptor 5A): ExTRI2; PMID 26152722
- NRCAM (neuronal cell adhesion molecule): ExTRI2; PMID 27535221
- LAMC1 (laminin subunit gamma 1): ExTRI2; PMID 20876210
- LTA (lymphotoxin alpha): ExTRI2; PMID 26299705
- ADCYAP1 (adenylate cyclase activating polypeptide 1): ExTRI2; PMID 9346858, 7724826
- CAT (catalase): ExTRI2; PMID 27711081, 25139744
- SLC16A7 (solute carrier family 16 member 7): ExTRI2; PMID 33557247
- CALB2 (calbindin 2): ExTRI2; PMID 9804371
- GRM5 (glutamate metabotropic receptor 5): ExTRI2; PMID 35646890, 28945221
- SLC39A6 (solute carrier family 39 member 6): ExTRI2; PMID 19784368
- RPSA (ribosomal protein SA): ExTRI2; PMID 17678425, 35971617
- MFN2 (mitofusin 2): ExTRI2; PMID 24710686
- MFN1 (mitofusin 1): ExTRI2; PMID 24710686
- SRGN (serglycin): ExTRI2; PMID 32112389
- IDO1 (indoleamine 2,3-dioxygenase 1): ExTRI2; PMID 34249475
- EGLN1 (egl-9 family hypoxia inducible factor 1): ExTRI2; PMID 25231392
- KCND2 (potassium voltage-gated channel subfamily D member 2): ExTRI2; PMID 24225951
- HSPB2 (heat shock protein family B (small) member 2): ExTRI2; PMID 31870551
- GPC1 (glypican 1): ExTRI2; PMID 16923158, 18717736
- PTCRA (pre T cell antigen receptor alpha): ExTRI2; PMID 19143847
- PKM (pyruvate kinase M1/2): ExTRI2; PMID 24390569
- MDH1 (malate dehydrogenase 1): ExTRI2; PMID 31795176
- DKK3 (dickkopf Wnt signaling pathway inhibitor 3): ExTRI2; PMID 35962130
- CXCR5 (C-X-C motif chemokine receptor 5): ExTRI2; PMID 26299705
- VTN (vitronectin): ExTRI2; PMID 19760599
- ADAM17 (ADAM metallopeptidase domain 17): ExTRI2; PMID 21099358
- HACL1 (2-hydroxyacyl-CoA lyase 1): ExTRI2; PMID 25542071
- NT5E (5'-nucleotidase ecto): ExTRI2; PMID 34847154
- SLC39A10 (solute carrier family 39 member 10): ExTRI2; PMID 19784368
- P2RX4 (purinergic receptor P2X 4): ExTRI2; PMID 26946358
- RPSAP11 (ribosomal protein SA pseudogene 11): ExTRI2; PMID 24416454
- ADAM10 (ADAM metallopeptidase domain 10): ExTRI2; PMID 12782344
- ILK (integrin linked kinase): ExTRI2; PMID 34249475
- LRP1 (LDL receptor related protein 1): ExTRI2; PMID 20048341
- YWHAQ (tyrosine 3-monooxygenase/tryptophan 5-monooxygenase activation protein theta): ExTRI2; PMID 18328602
- DPP6 (dipeptidyl peptidase like 6): ExTRI2; PMID 24225951
- NCAM1 (neural cell adhesion molecule 1): ExTRI2; PMID 27879349, 27327609
- SLC39A14 (solute carrier family 39 member 14): ExTRI2; PMID 25862412
- CALR (calreticulin): ExTRI2; PMID 19155476
- SHC1 (SHC adaptor protein 1): ExTRI2; PMID 25139744
- CTSB (cathepsin B): ExTRI2; PMID 10816423
- DNAH8 (dynein axonemal heavy chain 8): ExTRI2; PMID 31726043
- LRRK2 (leucine rich repeat kinase 2): ExTRI2; PMID 22357653
- THY1 (Thy-1 cell surface antigen): ExTRI2; PMID 16248888
- FGB (fibrinogen beta chain): ExTRI2; PMID 35386203
- SLC1A1 (solute carrier family 1 member 1): ExTRI2; PMID 25692227
- SIRPA (signal regulatory protein alpha): ExTRI2; PMID 31726043
- SLC39A5 (solute carrier family 39 member 5): ExTRI2; PMID 19784368
- GPHA2 (glycoprotein hormone subunit alpha 2): ExTRI2; PMID 27523988
- CDH2 (cadherin 2): ExTRI2; PMID 27641601
- EPHA1 (EPH receptor A1): ExTRI2; PMID 29998397
- ITPR1 (inositol 1,4,5-trisphosphate receptor type 1): ExTRI2; PMID 20219645
- LYN (LYN proto-oncogene, Src family tyrosine kinase): ExTRI2; PMID 16248888
- OLIG2 (oligodendrocyte transcription factor 2): ExTRI2; PMID 27641601
- CTNNB1 (catenin beta 1): ExTRI2; PMID 26288071
